Transportation noise pollution as a cardiovascular risk factor: from epidemiological evidence to mechanistic insights
Transportation noise pollution as a cardiovascular risk factor: from epidemiological evidence to mechanistic insights. Thomas Münzel, et al. EXCLI J. 2025;24(NA). PMC12810149, F7

Proposed mechanisms linking aircraft noise exposure to cardiovascular dysfunction. Aircraft noise activates central stress pathways via the amygdala, hippocampus, and hypothalamic-pituitary-adrenal (HPA) axis, leading to sympathetic nervous system activation and release of catecholamines (adrenaline, noradrenaline) and glucocorticoids (cortisol). These stress mediators act on α- and β-adrenergic receptors, stimulating downstream signaling (PIP2, IP3, DAG, PKC) that promotes systemic inflammation (NF-κB activation, macrophage recruitment, cytokine release) and oxidative stress (ROS generation). Elevated ROS induces endothelial dysfunction, vascular inflammation, and blood pressure increases. The pathway also involves chronic cortisol resistance and RAAS activation. Pharmacological blockade with propranolol (β-blocker) and phenoxybenzamine (α-blocker) attenuates some but not all responses, as cortisol signaling, RAAS activation, and tachycardia remain unaffected. Reused from (Kuntic et al., 2025) with permission

Automatic matches of the figure's words to Homo sapiens gene names (unchecked): CRH, CD68, KEAP1, CUL3
